Ortholog: insulin-like growth factor-binding protein 9
KEGG ortholog K23571
Symbol: NOV, CCN3, IGFBP9

## Functional classification
* KEGG Orthology (KO) > Brite Hierarchies > Protein families: genetic information processing > Membrane trafficking
* Membrane trafficking > Endocytosis > Others > Insulin-like growth factor-binding proteins

## Genes in model organisms
* Homo sapiens (human): CCN3
* Mus musculus (house mouse): Ccn3
* Rattus norvegicus (rat): Ccn3

## Cross-references
* GO: 0005112 0005178 0005520 0008201
* TC: 8.A.87.1.6

## References
* Martinerie C et al. Structural analysis of the human nov proto-oncogene and expression in Wilms tumor. Oncogene 9:2729-32 (1994) PMID:7520150
* Sakamoto K et al. The nephroblastoma overexpressed gene (NOV/ccn3) protein associates with Notch1 extracellular domain and inhibits myoblast differentiation via Notch signaling pathway. J Biol Chem 277:29399-405 (2002) doi:10.1074/jbc.M203727200
